hydrogenase 3 maturation protease
KEGG ortholog K08315
Symbol: hycI
EC: 3.4.23.51

Functional classification:
- KEGG Orthology (KO) > Brite Hierarchies > Protein families: metabolism > Peptidases and inhibitors
- Enzymes > 3. Hydrolases > 3.4  Acting on peptide bonds (peptidases) > 3.4.23  Aspartic endopeptidases > 3.4.23.51  HycI peptidase
- Peptidases and inhibitors > Aspartic peptidases > Family A31: HybD endopeptidase family

Genes in model organisms:
- Escherichia coli K-12 MG1655: hycI

Cross-references:
- COG: COG0680

References:
- Kumarevel T et al. Crystal structure of hydrogenase maturating endopeptidase HycI from Escherichia coli. Biochem Biophys Res Commun 389:310-4 (2009) PMID:19720045
